LLY-507
organism not stated, Comparative Toxicogenomics Database, MeSH C000600304

LLY-507 binds to protein:
- SMYD2 (PMID 27075367)
